MNXR135263: L-Leucyl-tRNA:protein leucyltransferase

Reaction: Protein (MNXM733324) + L-Leucyl-tRNA (MNXM739507) = L-Leucyl-protein (MNXM738613) + tRNA (MNXM91319)
Not balanced or not checked.
EC numbers: 2.3.2.6 (lysine/arginine leucyltransferase)

The same reaction in each source database:
- ModelSEED rxn06491 (L-Leucyl-tRNA:protein leucyltransferase; R03813): Protein + L-Leucyl-tRNA = tRNA + L-Leucyl-protein
